Transport systems of one family in the Transporter Classification Database ().

Putative phage spanin of 120 aas with 1 N-terminal TMS.
  Example: PPS of Alteromonas phage vB _AmaP
  Protein: R4W361 - I-spanin - Alteromonas phage vB_AmaP_AD45-P1 - 1 TMS

Putative phage spanin of 152 aas and 1 N-terminal TMS.
  Example: PPS of Salmonella phage FSL SSP-038
  Protein: WP_139015079.1 - hypothetical protein - Pseudorhizobium pelagicum - 1 TMS

Putative spanin or DUF4309 domain-containing protein of 192 aas and 1 N-terminal TMS. This protein is in the DUF4309 family.
  Example: Spanin or DUF4309 family member of Gottschalkia purinilytica (Clostridium purinilyticum)
  Protein: KNF07162.1 - hypothetical protein CLPU_22c00140 - Gottschalkia purinilytica - 1 TMS

Protein: WP_335412381.1

Protein: WP_222460712.1

Protein: YER61765.1

The entry described above is The Putative Phage Spanin 8 (Spanin8) Family (TC 1.M.8).